Reaction: 6-trans-leukotriene B4 + NADP(+) = 5-Oxo-6-trans-leukotriene B4 + NADPH
Mass and charge balanced.
Compounds:
- 6-trans-leukotriene B4 (MNXM1368517; chebi:90723), C20H31O4, charge -1, SMILES CCCCC/C=C\C[C@@H](O)/C=C/C=C/C=C/[C@@H](O)CCCC(=O)[O-]
- NADP(+) (MNXM5; chebi:58349), C21H25N7O17P3, charge -3, SMILES NC(=O)C1=CC=C[N+]([C@@H]2O[C@H](COP(=O)([O-])OP(=O)([O-])OC[C@H]3O[C@@H](N4C=NC5=C4N=CN=C5N)[C@H](OP(=O)([O-])[O-])[C@@H]3O)[C@@H](O)[C@H]2O)=C1
- 5-Oxo-6-trans-leukotriene B4 (MNXM38280; chebi:192149), C20H30O4, charge 0, SMILES CCCCC/C=C\C[C@@H](O)/C=C/C=C/C=C/C(=O)CCCC(=O)O
- NADPH (MNXM738702; chebi:57783), C21H26N7O17P3, charge -4, SMILES NC(=O)C1=CN([C@@H]2O[C@H](COP(=O)([O-])OP(=O)([O-])OC[C@H]3O[C@@H](N4C=NC5=C4N=CN=C5N)[C@H](OP(=O)([O-])[O-])[C@@H]3O)[C@@H](O)[C@H]2O)C=CC1

The same reaction in each source database:
- BiGG: H+ + Nicotinamide adenine dinucleotide phosphate - reduced + 5-oxo-6-trans-leukotriene B4 = Nicotinamide adenine dinucleotide phosphate + 6-trans-leukotriene B4
- VMH: h + Nicotinamide adenine dinucleotide phosphate - reduced + 5-oxo-6-trans-leukotriene B4 => Nicotinamide adenine dinucleotide phosphate + 6-trans-Leukotriene B4
- VMH: Nicotinamide adenine dinucleotide phosphate + 6-trans-Leukotriene B4 => h + Nicotinamide adenine dinucleotide phosphate - reduced + 5-oxo-6-trans-leukotriene B4

Names: Carbonyl Reductase (NADPH)

Source identifiers: BiGG RE3307C, VMH HMR_1147, VMH HMR_1148, VMH RE3307C
MetaNetX MNXR103868
